# (1S,3R,4R)-delta5-Tetrahydrocannabinol
KEGG compound C22742
Also called: (6aR,9S,10aR)-delta7-Tetrahydrocannabinol; (6aR,9S,10aR)-6a,9,10,10a-Tetrahydro-6,6,9-trimethyl-3-pentyl-6H-dibenzo[b,d]pyran-1-ol

Properties
* Formula: C21H30O2
* Exact mass: 314.2246
* Mol weight: 314.46

Classification
* Narcotics and psychotropics in Japan [br08308.html] > Narcotics by Cabinet Order Article 1 (163 substances)

Cross-references
* CAS: 162678-94-6
* PubChem: 497620097
